cRNA Synthesis

Organism: Homo sapiens
Source: Reactome R-HSA-192869

Part of: Influenza Viral RNA Transcription and Replication

Synthesis of full length complementary viral RNA (cRNA) requires that vRNA transcription initiates without the help of a host cell methyl RNA cap as a primer (Crow, 2004; Vreede, 2004; Deng, 2006), and that it proceeds to the 5' end of the vRNA template without stuttering on the sub-terminal poly-U sequence. Free viral NP protein appears to play a central role in enabling both of these features of cRNA synthesis, although the molecular details of its role remain unclear (Shapiro, 1988; Medcalf, 1999; Mullin, 2004).
References, PMID: 10438824, 15308750, 16474140, 2453679, 15163719, 15557242

Steps in order:

Step 1. Initiation of cRNA Synthesis
Viral vRNA, complexed with NP protein, is bound by the trimeric viral polymerase complex in a stable secondary structure-dependent manner, referred to as a panhandle, fork or cork-screw (Fodor, 1994; Brownlee, 2002; Park, 2003; Crow, 2004). This RNA structure is made of both the 5’ and 3' ends of the vRNA. The polymerase is thought to first bind the 5' end of the vRNA and then the 3' end. Synthesis of cRNA initiates without a host cell methylated RNA cap as a primer (Beaton, 1986; Galarza, 1996; Deng, 2006; Engehardt, 2006).
Reaction: NTP(4-) + vRNA (Genomic):NP Complex + Viral Polymerase -> Initiated vRNA-cRNA Complex
Takes place in: nucleoplasm
Enzyme or catalyst: Viral Polymerase, RNA-directed RNA polymerase activity (EC 2.7.7.48)
Activators (+): NP
Where:
  NTP(4-) = nucleoside 5'-triphoshate(4-)
  vRNA (Genomic):NP Complex = complex of vRNA (genomic), 24 NP
  vRNA (genomic) = any of Genomic RNA Segment 1 (Unknown), Genomic RNA Segment 2 (Unknown), Genomic RNA Segment 3 (Unknown), Genomic RNA Segment 4 (Unknown), Genomic RNA Segment 5 (Unknown), Genomic RNA Segment 6 (Unknown), Genomic RNA Segment 7 (Unknown), Genomic RNA Segment 8 (NS)
  Viral Polymerase = complex of PA, PB2, PB1
  Initiated vRNA-cRNA Complex = complex of vRNA (Genomic):NP Complex, Influenza H1N1 cRNA (extending), Viral Polymerase
References, PMID: 16474140, 8642663, 3462695, 8189550, 12072510, 15163719, 12771209, 16933365
Leads to: step 2

Step 2. cRNA Extension
Virion vRNP is capable of synthesizing cRNA immediately following entry into the cell nucleus (Vreede, 2006). The PB1 subunit principally catalyzes extension (Nakagawa, 1996). However, cRNA does not accumulate until later in the infection process, possiby requiring NP and the trimeric polymerase for stabilization (Vreede, 2004). The vRNA template is released.
Reaction: NTP(4-) + 24 NP + Initiated vRNA-cRNA Complex -> vRNA (Genomic):NP Complex + Viral Polymerase + cRNP
Takes place in: nucleoplasm
Enzyme or catalyst: Viral Polymerase, RNA-directed RNA polymerase activity (EC 2.7.7.48)
Where:
  cRNP = complex of 24 NP, Influenza cRNA (complete)
References, PMID: 15308750, 17166911, 8709268

Genes (0): 
Influenza A virus genes: NS, Unknown
Influenza A virus (A/Puerto Rico/8/1934(H1N1)) genes: NP, PA, PB1, PB2